Phytochemicals
Mus musculus, Comparative Toxicogenomics Database, MeSH D064209

Phytochemicals results in increased expression of protein:
- Ccl2, Il10, Il6, Tnf (PMID 32081641)

Interactions in context:
- benzyl-alpha-N-acetylgalactosamine promotes the reaction [Phytochemicals results in increased expression of CCL2 protein] (PMID 32081641)
- Phytochemicals inhibits the reaction [bisphenol A results in increased expression of GATA3 protein] (PMID 20553123)
- Phytochemicals inhibits the reaction [bisphenol A results in increased expression of HEXB protein] (PMID 22446810)
- benzyl-alpha-N-acetylgalactosamine inhibits the reaction [Phytochemicals results in increased expression of IL10 protein] (PMID 32081641)
- Phytochemicals inhibits the reaction [bisphenol A results in increased expression of IL10 mRNA] (PMID 20553123)
- Phytochemicals inhibits the reaction [bisphenol A results in increased expression of IL4 mRNA] (PMID 20553123)
- benzyl-alpha-N-acetylgalactosamine promotes the reaction [Phytochemicals results in increased expression of IL6 protein] (PMID 32081641)
- Phytochemicals inhibits the reaction [bisphenol A results in decreased expression of TBX21 protein] (PMID 20553123)
- benzyl-alpha-N-acetylgalactosamine promotes the reaction [Phytochemicals results in increased expression of TNF protein] (PMID 32081641)

Effects on cell and tissue processes:
- Phytochemicals inhibits the reaction [bisphenol A results in increased cell population proliferation], in Lymphocytes, Cells, Cultured (PMID 20553123)
- Phytochemicals inhibits the reaction [bisphenol A results in increased histamine secretion], in Serum (PMID 22446810)
- benzyl-alpha-N-acetylgalactosamine inhibits the reaction [Phytochemicals results in increased positive regulation of T cell activation], in Blood (PMID 32081641)
- benzyl-alpha-N-acetylgalactosamine inhibits the reaction [Phytochemicals results in increased positive regulation of T cell activation], in Spleen (PMID 32081641)
- Phytochemicals results in increased positive regulation of T cell activation, in Blood (PMID 32081641)
- Phytochemicals results in increased positive regulation of T cell activation, in Spleen (PMID 32081641)
- Phytochemicals inhibits the reaction [bisphenol A results in increased reactive oxygen species metabolic process], in Lymphocytes, Cells, Cultured (PMID 20553123)
